MNXR187011: reaction in the MetaNetX namespace

Reaction: 2-aminoprop-2-enoate (MNXM734499) + 3-methyl-3-sulfanylhexan-1-ol (MNXM818929) = S-(1-hydroxy-3-methylhexan-3-yl)-L-cysteine (MNXM748126)
Mass and charge balanced.
Compounds:
- 2-aminoprop-2-enoate (MNXM734499; chebi:76565), C3H5NO2, charge 0, SMILES C=C([NH3+])C(=O)[O-]
- 3-methyl-3-sulfanylhexan-1-ol (MNXM818929; chebi:146780), C7H16OS, charge 0, SMILES CCCC(C)(S)CCO
- S-(1-hydroxy-3-methylhexan-3-yl)-L-cysteine (MNXM748126; chebi:145805), C10H21NO3S, charge 0, SMILES CCCC(C)(CCO)SC[C@H]([NH3+])C(=O)[O-]

The same reaction in each source database:
- MetaCyc RXN-19545: S-(6-hydroxy-4-methylhexan-4-yl)-L-cysteine => 2-aminoprop-2-enoate + 3-methyl-3-sulfanylhexan-1-ol
- Rhea 64764: S-(1-hydroxy-3-methylhexan-3-yl)-L-cysteine = 3-methyl-3-sulfanylhexan-1-ol + 2-aminoprop-2-enoate
- ModelSEED rxn46682: S-(6-hydroxy-4-methylhexan-4-yl)-L-cysteine = Dehydroalanine + 3-methyl-3-sulfanylhexan-1-ol
